Negative feedback regulation of TGF beta superfamily signaling pathway by R-smad degradation ( TGF-beta_super_family_signaling_pathway(canonical) )

Organism: Homo sapiens
Source: INOH (Pathway Commons 12) P188

Child pathways:
- TGF beta receptor I degradation signaling ( TGF-beta_super_family_signaling_pathway(canonical) )

References, PMID: 11163210

Members (sub-pathways included) (43): ACVR1, ACVR1B, ACVRL1, BMPR1A, BMPR1B, PSMA1, PSMA2, PSMA3, PSMA4, PSMA5, PSMA6, PSMA7, PSMB1, PSMB10, PSMB2, PSMB3, PSMB4, PSMB5, PSMB6, PSMB7, PSMB8, PSMB9, PSMC1, PSMC2, PSMC3, PSMC4, PSMC5, PSMD1, PSMD10, PSMD11, PSMD12, PSMD13, PSMD2, PSMD3, PSMD4, PSMD5, PSMD6, PSMD7, PSMD8, PSMD9, SMAD7, SMURF2, TGFBR1